Kinetic measurements of one enzymatic reaction
Homo sapiens: glycine hydroxymethyltransferase (EC 2.1.2.1).
  - forward direction; rate law Ternary Complex Mechanism; recombinant; pH 7, 25 °C; concentration(D-Serine) 0.01 to 1.28 M, Km(D-Serine) 0.055 ± 0.012 M, Kd(D-Serine) 0.039 ± 0.006 M, concentration(5,6,7,8-Tetrahydrofolate) 5e-06 to 4e-05 M, kcat/Km(D-Serine) 172 M^-1 s^-1, Km(5,6,7,8-Tetrahydrofolate) 2.1e-05 ± 3e-06 M, kcat 9.46 ± 0.03 s^-1, concentration(unknown compound) 5e-08 M
Plasmodium falciparum: glycine hydroxymethyltransferase (EC 2.1.2.1), SHMT (Q8I566). Source: Characterization of Plasmodium falciparum serine hydroxymethyltransferase-A potential antimalarial target (PMID 19591881).
  - forward direction; cofactor Pyridoxal phosphate; rate law Michaelis-Menten; recombinant; pH 8, 25 °C; concentration(D-Serine) 0.0025 to 1.28 M, kcat/Km(D-Serine) 3.46 M^-1 s^-1, concentration(unknown compound) 1e-06 M, Km(D-Serine) 0.071 ± 0.003 M, kcat 0.246 ± 0.003 s^-1, concentration(5,6,7,8-Tetrahydrofolate) 0.0004 M
Plasmodium vivax: glycine hydroxymethyltransferase (EC 2.1.2.1), A5K8L9. Source: Serine hydroxymethyltransferase from Plasmodium vivax is different in substrate specificity from its homologues (PMID 19549189).
  - forward direction; cofactor Pyridoxal phosphate; recombinant; pH 7, 25 °C; concentration(5,6,7,8-Tetrahydrofolate) 0.0004 M, concentration(unknown compound) 1e-06 M, concentration(D-Serine) 0.005 to 0.2 M, Km(D-Serine) 0.047 ± 0.006 M, kcat 0.26 ± 0.01 s^-1

Reaction: 5,6,7,8-Tetrahydrofolate + D-Serine <-> H2O + Glycine + 5,10-Methylenetetrahydrofolate (SABIO-RK)
MetaNetX Reaction: MNXR172949